Organism: Homo sapiens
Source: CollecTRI
Content: signed transcription factor to target gene interactions collected from curated and text-mined resources

Activated targets (1):
- AGR2 (anterior gradient 2, protein disulphide isomerase family member): TRRUST; PMID 20048076

Repressed targets (4):
- AR (androgen receptor): TRRUST (sign from the factor's usual mode); PMID 20159994
- E2F1 (E2F transcription factor 1): TRRUST; PMID 16254079, 17786317
- ERBB2 (erb-b2 receptor tyrosine kinase 2): NTNU curated; PMID 20379846, 23242156
- KLK3 (kallikrein related peptidase 3): SIGNOR, TRRUST; PMID 16254079

Transcription factor: PA2G4 (proliferation-associated 2G4)
